Automatic matches of the figure's words to Homo sapiens gene names (unchecked): FH, IDH1, IDH2

Caption: Warburg Effect and Metabolic Disorders with Features of Metabolite Shunting(A) The observed Warburg effect in cancerous cells is a metabolic phenomenon of aerobic glycolysis, that is, diversion of glucose via pyruvate to lactate even in the presence of abundant oxygen. In addition to the Warburg effect, other important features of metabolism in cancerous cells include increased synthesis of nucleotides to synthesize DNA, diversion of citrate to cytosolic acetyl-CoA for fatty acid synthesis, and increased need for glutamine, a precursor for alpha-ketoglutarate (α-KG), intrinsically linked to the HIF-pathway.(B) The sum of metabolic derangements observed in GSD Ia, where the inability to convert G6P to glucose results in increased shunting of G6P to P5P pathway. G6P is also used as a substrate for fatty acid and triglyceride synthesis. Oversupply of lactate and pyruvate through Cori cycle and hepatic gluconeogenesis could result in alteration of the ATP/ADP and NADH/NAD+ ratios in favor of tumorigenesis.(C) Metabolic abnormalities highlighting the role of Krebs cycle intermediates—succinate, fumarate, and α-KG—in the regulation of the HIF-dependent pathway. Impaired function of Krebs cycle might adversely affect oxidative phosphorylation and thus lead to cell-autonomous shunting of glucose to pyruvate and lactate.(D) Citrin deficiency is characterized by increased metabolism of simple carbohydrates resulting in high NADH/NAD+ and lactate/pyruvate ratios, which can also be observed under the Warburg effect. Fatty liver in citrin deficiency implies increased flux of citrin via acetyl-CoA for fatty acid synthesis.
Paper: Insights into the Pathogenesis and Treatment of Cancer from Inborn Errors of Metabolism. Ayelet Erez, et al. Am J Hum Genet. 2011 Apr 8;88(4):402-421. PMC3071916, Figure 2
Pathway figure: Insights into the Pathogenesis and Treatment of Cancer from Inborn Errors of Metabolism.
